Receptor: GALR2
Organism: Homo sapiens
Protein name: Galanin receptor type 2

Ligands in cell-cell communication lists:
1. GAL (Galanin peptides): listed by Baccin 2019 (via LIANA), CellChatDB (via LIANA), CellChatDB v2, CellPhoneDB (via LIANA), CellPhoneDB v5, CellTalkDB, Cellinker (via LIANA), ConnectomeDB2025, EMBRACE (via LIANA), Guide to Pharmacology (via LIANA), HPMR (via LIANA), ICELLNET (via LIANA), ICELLNET v2, LIANA consensus, LRdb, NicheNet v1, NicheNet v2, OmniPath ligrecextra, Pavlicev 2017, Qiao 2014, Ramilowski 2015, connectomeDB2020, iTALK; GALANIN signalling; secreted signaling; KEGG: hsa04080; Signaling by Galanin; ligand-receptor; secreted ligand; literature supported; stimulation; PMID 9685625, 9880084, 9832121, 11600206, 9480833, 24517231, 9722565, 35913979, 35594396, 10601261
2. GALP (Galanin-like peptide): listed by Baccin 2019 (via LIANA), CellChatDB (via LIANA), CellChatDB v2, CellPhoneDB (via LIANA), CellPhoneDB v5, CellTalkDB, Cellinker (via LIANA), ConnectomeDB2025, EMBRACE (via LIANA), LIANA consensus, LRdb, NicheNet v1, NicheNet v2, OmniPath ligrecextra, Pavlicev 2017, Ramilowski 2015, connectomeDB2020, iTALK; GALANIN signalling; secreted signaling; Signaling by Galanin; ligand-receptor; secreted ligand; literature supported; stimulation; PMID 23233848, 15944009, 9832121, 20880399, 10601261
3. SPX (Spexin): listed by CellTalkDB, ConnectomeDB2025, Guide to Pharmacology (via LIANA), ICELLNET v2, LIANA consensus, NicheNet v2, connectomeDB2020; Hormone; secreted ligand; PMID 30305242, 24517231, 31730796
4. (-)-Morphine: listed by MetaLinksDB; metabolite binding; score 491
5. 2-Arachidonyl Glycerol ether: listed by MetaLinksDB; metabolite binding; score 205
6. AGT (Angiotensinogen): listed by NicheNet v1; predicted
7. ANXA1 (Annexin A1): listed by NicheNet v1; predicted
8. APLN (Apelin): listed by NicheNet v1; predicted
9. APP (Amyloid-beta precursor protein): listed by NicheNet v1; predicted
10. Acetaldehyde: listed by MetaLinksDB; metabolite binding; score 322
11. Acetylcholine: listed by MetaLinksDB; metabolite activation; score 943
12. Adenosine: listed by MetaLinksDB; metabolite binding; score 921
13. Alfentanil: listed by MetaLinksDB; metabolite binding; score 273
14. Amitriptyline: listed by MetaLinksDB; metabolite binding; score 286
15. Amoxapine: listed by MetaLinksDB; metabolite binding; score 214
16. Amphetamine: listed by MetaLinksDB; metabolite binding; score 275
17. Anandamide: listed by MetaLinksDB; metabolite binding; score 211
18. C3 (Complement C3): listed by NicheNet v1; predicted
19. C5 (Complement C5): listed by NicheNet v1; predicted
20. CCL19 (C-C motif chemokine 19): listed by NicheNet v1; predicted
21. CCL20 (C-C motif chemokine 20): listed by NicheNet v1; predicted
22. CCL21 (C-C motif chemokine 21): listed by NicheNet v1; predicted
23. CCL25 (C-C motif chemokine 25): listed by NicheNet v1; predicted
24. CCL27 (C-C motif chemokine 27): listed by NicheNet v1; predicted
25. CCL28 (C-C motif chemokine 28): listed by NicheNet v1; predicted
26. CCL5 (C-C motif chemokine 5): listed by NicheNet v1; predicted
27. CORT (Cortistatin): listed by NicheNet v1; predicted
28. CXCL10 (C-X-C motif chemokine 10): listed by NicheNet v1; predicted
29. CXCL11 (C-X-C motif chemokine 11): listed by NicheNet v1; predicted
30. CXCL12 (Stromal cell-derived factor 1): listed by NicheNet v1; predicted
31. CXCL13 (C-X-C motif chemokine 13): listed by NicheNet v1; predicted
32. CXCL16 (C-X-C motif chemokine 16): listed by NicheNet v1; predicted
33. CXCL2 (C-X-C motif chemokine 2): listed by NicheNet v1; predicted
34. CXCL3 (C-X-C motif chemokine 3): listed by NicheNet v1; predicted
35. CXCL5 (C-X-C motif chemokine 5): listed by NicheNet v1; predicted
36. CXCL6 (C-X-C motif chemokine 6): listed by NicheNet v1; predicted
37. CXCL9 (C-X-C motif chemokine 9): listed by NicheNet v1; predicted
38. Carvedilol: listed by MetaLinksDB; metabolite binding; score 274
39. Chlorpromazine: listed by MetaLinksDB; metabolite binding; score 267
40. Ciprofloxacin: listed by MetaLinksDB; metabolite binding; score 282
41. Clenbuterol: listed by MetaLinksDB; metabolite binding; score 276
42. Cyclohexylamine: listed by MetaLinksDB; metabolite binding; score 307
43. D-Mannose: listed by MetaLinksDB; metabolite binding; score 322
44. Desipramine: listed by MetaLinksDB; metabolite binding; score 398
45. Dopamine: listed by MetaLinksDB; metabolite binding; score 932; score 931
46. Glycine: listed by MetaLinksDB; metabolite binding; score 283
47. HEBP1 (Heme-binding protein 1): listed by NicheNet v1; predicted
48. Histamine: listed by MetaLinksDB; metabolite binding; score 935; metabolite activation
49. INSL5 (Insulin-like peptide INSL5): listed by NicheNet v1; predicted
50. KNG1 (Kininogen-1): listed by NicheNet v1; predicted
51. MG(0:0/20:4(5Z,8Z,11Z,14Z)/0:0): listed by MetaLinksDB; metabolite binding; score 910
52. NMS (Neuromedin-S): listed by NicheNet v1; predicted
53. NMU (Neuromedin-U): listed by NicheNet v1; predicted
54. NPB (Neuropeptide B): listed by NicheNet v1; predicted
55. NPW (Neuropeptide W): listed by NicheNet v1; predicted
56. NPY (Pro-neuropeptide Y): listed by NicheNet v1; predicted
57. Norepinephrine: listed by MetaLinksDB; metabolite binding; score 940
58. Nortriptyline: listed by MetaLinksDB; metabolite binding; score 286
59. Oxymetazoline: listed by MetaLinksDB; metabolite binding; score 270
60. PA(16:0/16:0): listed by MetaLinksDB; metabolite binding; score 322
61. PDYN (Proenkephalin-B): listed by NicheNet v1; predicted
62. PE(16:0/16:0): listed by MetaLinksDB; metabolite binding; score 322
63. PENK (Proenkephalin-A): listed by NicheNet v1; predicted
64. PF4 (Platelet factor 4): listed by NicheNet v1; predicted
65. PMCH (Pro-MCH): listed by NicheNet v1; predicted
66. PNOC (Prepronociceptin): listed by NicheNet v1; predicted
67. POMC (Pro-opiomelanocortin): listed by NicheNet v1; predicted
68. PPBP (Platelet basic protein): listed by NicheNet v1; predicted
69. PPY (Pancreatic polypeptide prohormone): listed by NicheNet v1; predicted
70. PYY (Peptide YY): listed by NicheNet v1; predicted
71. Palmitic acid: listed by MetaLinksDB; metabolite binding; score 467; metabolite activation
72. Polyoxyethylene 40 monostearate: listed by MetaLinksDB; metabolite binding; score 287
73. Prazosin: listed by MetaLinksDB; metabolite binding; score 366
74. Prostaglandin E1: listed by MetaLinksDB; metabolite binding; score 271
75. Prostaglandin E2: listed by MetaLinksDB; metabolite binding; score 928
76. RLN3 (Relaxin-3): listed by NicheNet v1; predicted
77. Retinal: listed by MetaLinksDB; metabolite binding; score 322
78. SAA1 (Serum amyloid A-1 protein): listed by NicheNet v1; predicted
79. SST (Somatostatin): listed by NicheNet v1; predicted
80. Serotonin: listed by MetaLinksDB; metabolite binding; score 928
81. Tamsulosin: listed by MetaLinksDB; metabolite binding; score 325
82. Thioproperazine: listed by MetaLinksDB; metabolite binding; score 275
83. Thymidine: listed by MetaLinksDB; metabolite binding; score 205
84. Trazodone: listed by MetaLinksDB; metabolite binding; score 209
85. Trehalose: listed by MetaLinksDB; metabolite binding; score 322
86. Valsartan: listed by MetaLinksDB; metabolite binding; score 417; metabolite activation
87. beta-Ionone: listed by MetaLinksDB; metabolite binding; score 322